Verapamil
Cavia, Comparative Toxicogenomics Database, MeSH D014700

Effects on cell and tissue processes:
- Verapamil inhibits the reaction [[sodium arsenite results in increased reactive oxygen species metabolic process] which results in increased abundance of Calcium], in Brain, Neurons, Cells, Cultured (PMID 23376091)
- Verapamil inhibits the reaction [sodium arsenite affects regulation of mitochondrial membrane potential], in Brain, Neurons, Cells, Cultured (PMID 23376091)
